succinyl-CoA:3-hydroxy-3-methylglutarate CoA-transferase
KEGG reaction R02084

## Equation
Succinyl-CoA + 3-Hydroxy-3-methylglutarate <=> Succinate + (S)-3-Hydroxy-3-methylglutaryl-CoA

## Compounds
Succinate (C00042, C4H6O4)
Succinyl-CoA (C00091, C25H40N7O19P3S)
(S)-3-Hydroxy-3-methylglutaryl-CoA (C00356, C27H44N7O20P3S)
3-Hydroxy-3-methylglutarate (C03761, C6H10O5)

## Substrate-product pairs
Succinate / Succinyl-CoA (RC00014)
(S)-3-Hydroxy-3-methylglutaryl-CoA / 3-Hydroxy-3-methylglutarate (RC00014)

## Enzymes
succinate---hydroxymethylglutarate CoA-transferase (EC 2.8.3.13)

## Cross-references
RHEA: 12287
